Organism: Streptomyces coelicolor (strain ATCC BAA-471 / A3(2) / M145)

Member: D-alanine--D-alanine ligase, gene ddl (SCO5560), UniProt Q9ZBR9, EC 6.3.2.4
  2 D-alanine + ATP = D-alanyl-D-alanine + ADP + phosphate + H(+) [RHEA:11224]
  Cofactors: Mg(2+), Mn(2+)
  Location: Cytoplasm
Member: Phospho-N-acetylmuramoyl-pentapeptide-transferase, gene mraY (SCO2087), UniProt P56833, EC 2.7.8.13
  UDP-N-acetyl-alpha-D-muramoyl-L-alanyl-gamma-D-glutamyl-meso-2,6-diaminopimeloyl-D-alanyl-D-alanine + di-trans,octa-cis-undecaprenyl phosphate = di-trans,octa-cis-undecaprenyl diphospho-N-acetyl-alpha-D-muramoyl-L-alanyl-D-glutamyl-meso-2,6-diaminopimeloyl-D-alanyl-D-alanine + UMP [RHEA:28386]
  Cofactors: Mg(2+)
  Location: Cell membrane; Multi-pass membrane protein
  Function: Catalyzes the initial step of the lipid cycle reactions in the biosynthesis of the cell wall peptidoglycan: transfers peptidoglycan precursor phospho-MurNAc-pentapeptide from UDP-MurNAc-pentapeptide onto the lipid carrier undecaprenyl phosphate, yielding undecaprenyl-pyrophosphoryl-MurNAc-pentapeptide, known as lipid I.
  Evidence for the pathway: by sequence model
Member: UDP-N-acetylenolpyruvoylglucosamine reductase, gene murB (SCO4643), UniProt Q9L0L7, EC 1.3.1.98
  UDP-N-acetyl-alpha-D-muramate + NADP(+) = UDP-N-acetyl-3-O-(1-carboxyvinyl)-alpha-D-glucosamine + NADPH + H(+) [RHEA:12248]
  Cofactors: FAD
  Location: Cytoplasm
  Function: Cell wall formation.
  Evidence for the pathway: by sequence model
Member: UDP-N-acetylmuramate--L-alanine ligase, gene murC (SCO6060), UniProt Q9X827, EC 6.3.2.8
  UDP-N-acetyl-alpha-D-muramate + L-alanine + ATP = UDP-N-acetyl-alpha-D-muramoyl-L-alanine + ADP + phosphate + H(+) [RHEA:23372]
  Location: Cytoplasm
  Function: Cell wall formation.
  Evidence for the pathway: by sequence model
Member: UDP-N-acetylmuramoylalanine--D-glutamate ligase, gene murD (SCO2086), UniProt Q9S2W9, EC 6.3.2.9
  UDP-N-acetyl-alpha-D-muramoyl-L-alanine + D-glutamate + ATP = UDP-N-acetyl-alpha-D-muramoyl-L-alanyl-D-glutamate + ADP + phosphate + H(+) [RHEA:16429]
  Location: Cytoplasm
  Function: Cell wall formation. Catalyzes the addition of glutamate to the nucleotide precursor UDP-N-acetylmuramoyl-L-alanine (UMA).
  Evidence for the pathway: by sequence model
Member: UDP-N-acetylmuramoyl-L-alanyl-D-glutamate--2,6-diaminopimelate ligase, gene murE (SCO2089), UniProt Q9S2W7, EC 6.3.2.13
  UDP-N-acetyl-alpha-D-muramoyl-L-alanyl-D-glutamate + meso-2,6-diaminopimelate + ATP = UDP-N-acetyl-alpha-D-muramoyl-L-alanyl-gamma-D-glutamyl-meso-2,6-diaminopimelate + ADP + phosphate + H(+) [RHEA:23676]
  Cofactors: Mg(2+)
  Location: Cytoplasm
  Function: Catalyzes the addition of meso-diaminopimelic acid to the nucleotide precursor UDP-N-acetylmuramoyl-L-alanyl-D-glutamate (UMAG) in the biosynthesis of bacterial cell-wall peptidoglycan.
  Evidence for the pathway: by sequence model
Member: UDP-N-acetylglucosamine--N-acetylmuramyl-(pentapeptide) pyrophosphoryl-undecaprenol N-acetylglucosamine transferase, gene murG (SCO2084), UniProt Q9ZBA5, EC 2.4.1.227
  di-trans,octa-cis-undecaprenyl diphospho-N-acetyl-alpha-D-muramoyl-L-alanyl-D-glutamyl-meso-2,6-diaminopimeloyl-D-alanyl-D-alanine + UDP-N-acetyl-alpha-D-glucosamine = di-trans,octa-cis-undecaprenyl diphospho-[N-acetyl-alpha-D-glucosaminyl-(1->4)]-N-acetyl-alpha-D-muramoyl-L-alanyl-D-glutamyl-meso-2,6-diaminopimeloyl-D-alanyl-D-alanine + UDP + H(+) [RHEA:31227]
  Location: Cell membrane; Peripheral membrane protein; Cytoplasmic side
  Evidence for the pathway: by sequence model
Member: Peptidoglycan editing factor PgeF, gene pgeF (SCO2081), UniProt P45497, EC 3.5.-.-
  Cofactors: Cu(2+), Zn(2+)
  Location: Cytoplasm
  Function: Proofreading amidase that contributes to the maintenance of cell wall composition and integrity (By similarity). It prevents the mis-incorporation of both L-serine and glycine containing precursors into the peptidoglycan (PG) sacculi (By similarity). Acts by hydrolyzing UDP-N-acetylmuramoyl-L-serine (UDP-MurNAc-L-Ser) to release L-serine and UDP-N-acetylmuramoyl-glycine (UDP-MurNAc-Gly) to release glycine, thereby preventing the mis-incorporation of these amino acids into the PG and ensuring that only the correct PG precursor, UDP-MurNAc-L-Ala, is incorporated (By similarity).
  Evidence for the pathway: by similarity

Pathway: peptidoglycan biosynthesis (cell wall biogenesis) in Streptomyces coelicolor (strain ATCC BAA-471 / A3(2) / M145).
